Relations of Homo sapiens JDP2 in PhosphoSitePlus, through Pathway Commons

JDP2 has its phosphorylation controlled by MAPK14 [PMID 12225289, 21712546, 22617229, 23186163, 23312004, 24719451 and 3 more]; MAPK9 [PMID 12225289, 21712546, 22617229, 23186163, 23312004, 24719451 and 3 more].